S-adenosyl-L-methionine biosynthesis in Burkholderia vietnamiensis (strain G4 / LMG 22486) (Burkholderia cepacia (strain R1808))

Class: Amino-acid biosynthesis

Sub-pathway: S-adenosyl-L-methionine from L-methionine
Step 1 of 1: S-adenosylmethionine synthase, gene metK (Bcep1808_3166), UniProt A4JIQ4, EC 2.5.1.6
  L-methionine + ATP + H2O = S-adenosyl-L-methionine + phosphate + diphosphate [RHEA:21080]
  Cofactors: Mg(2+), K(+)
  Location: Cytoplasm
  Evidence for the pathway: by sequence model
